Caption: Model of flavivirus sNS1-induced complement evasion and hyperpermeability of endothelial cells. (A) Flavivirus sNS1 was shown to involve in viral immune evasion through interaction with complement system components. sNS1 binds to proC1s/C1s and C4, forming a complex to promote efficient degradation of C4 to C4a and C4b, thus limiting the amount of C4 available (1). sNS1 also binds and recruits the complement regulatory protein C4 binding protein (C4BP) to the cell surface. Once bound to NS1, C4BP can act as a cofactor for Factor I-mediated cleavage of C4b to C4c and C4d (2). In addition, DENV sNS1 binds to human mannose-binding lectin (MBL) and protects DENV from MBL-mediated neutralization (3). WNV sNS1 recruits the alternative complement pathway regulatory protein factor H to activate Factor I-mediated cleavage of C3b to iC3b and C3f, thus attenuates C3b and C5b–9 deposition on cell surfaces (4). sNS1 also inhibits the formation of the membrane attack complex (MAC) directly by interacting with clusterin, vitronectin, and the terminal complement protein C9 (5). (B) Flavivirus sNS1 has also been shown to induce hyperpermeability in endothelial cells. Flavivirus sNS1 can trigger TLR4 signaling, leading to the secretion of pro-inflammatory cytokines (1). Moreover, sNS1 can bind to platelets via TLR4, leading to platelet activation and enhancement of the platelet aggregation (2). Then the activated platelets are adhered to the cell surface (3) and cause thrombocytopenia and hemorrhage (4). The endothelial glycocalyx layer (EGL) is a network of membrane-bound proteoglycans and glycoproteins that lines the endothelium on the luminal side (5). Flavivirus sNS1 binds to the surface of endothelial cells (6), upregulates the expression of sialidases (7) that translocate to the cell membrane, initiating the cleavage of sialic acid on EGL (8). In addition, flavivirus sNS1 enhances the activity of cathepsin L and the expression of pro-heparinase (9a). Cathepsin L processes pro-heparanase into an active form (9b), leading to the cleavage of heparan sulfate on the EGL (10). These processes together lead to EGL disruption of endothelial cells (11) and vascular leakage during flavivirus infection (12).
Paper: Secretory pathways and multiple functions of nonstructural protein 1 in flavivirus infection. Senzhao Zhang, et al. Front Immunol. 2023;14:1205002. PMC10372224, F4
Pathway figure: Secretory pathways and multiple functions of nonstructural protein 1 in flavivirus infection
